Organism: Escherichia coli O81 (strain ED1a)

Member: Chitooligosaccharide deacetylase, gene chbG (ECED1_1935), UniProt B7MVL2, EC 3.5.1.105
  N,N'-diacetylchitobiose + H2O = N-acetyl-beta-D-glucosaminyl-(1->4)-D-glucosamine + acetate [RHEA:27469]
  diacetylchitobiose-6'-phosphate + H2O = N'-monoacetylchitobiose-6'-phosphate + acetate [RHEA:35083]
  Cofactors: Mg(2+)
  Location: Cytoplasm
  Function: Involved in the degradation of chitin. ChbG is essential for growth on the acetylated chitooligosaccharides chitobiose and chitotriose but is dispensable for growth on cellobiose and chitosan dimer, the deacetylated form of chitobiose. Deacetylation of chitobiose-6-P and chitotriose-6-P is necessary for both the activation of the chb promoter by the regulatory protein ChbR and the hydrolysis of phosphorylated beta-glucosides by the phospho-beta-glucosidase ChbF. Catalyzes the removal of only one acetyl group from chitobiose-6-P to yield monoacetylchitobiose-6-P, the inducer of ChbR and the substrate of ChbF.
  Evidence for the pathway: by sequence model

Pathway: chitin degradation (glycan degradation) in Escherichia coli O81 (strain ED1a).
